EC 1.14.19.79: 3beta,22alpha-dihydroxysteroid 3-dehydrogenase (BRENDA)
Synonyms: 3beta,22-dihydroxysteroid 3-dehydrogenase, CPD, CPD/CYP90A1, CYP90A1, CYP90A1/CPD
KEGG pathways: Biosynthesis of secondary metabolites; Brassinosteroid biosynthesis
MetaCyc pathways: brassinolide biosynthesis I; brassinolide biosynthesis II

Protein in Arabidopsis thaliana: CYP90A1 (Q42569) (ecotype Columbia-0) [BRENDA reference 765587]; CYP90A1 (Q42569) [Vogler 2014]
Substrates and products in Arabidopsis thaliana: 6-deoxocathasterone + [reduced NADPH-hemoprotein reductase] + O2 -> 6-deoxoteasterone + [oxidized NADPH-hemoprotein reductase] + 2 H2O [BRENDA reference 765587]
Function in Arabidopsis thaliana: malfunction (enzyme deficient plants show significantly reduced in vivo pollen tube growth) [Vogler 2014]
Expression in Arabidopsis thaliana: down-regulated (brassinolide treatment reduces the amount of enzyme transcript to approximately 10% or less of the level detected in untreated control seedlings) [BRENDA reference 765587]
Localisation in Arabidopsis thaliana: nucleus [Vogler 2014]
Source tissue in Arabidopsis thaliana: shoot [BRENDA reference 765587]; anther [Vogler 2014]; carpel [Vogler 2014]; carpel (highly active in the transmitting tissue of the Arabidopsis pistil) [Vogler 2014]; microspore [Vogler 2014]; plant ovary [Vogler 2014]; plant ovule [Vogler 2014]; pollen (very low expression in pollen) [Vogler 2014]; pollen tube [Vogler 2014]; stigma [Vogler 2014]
Names used in Arabidopsis thaliana: CPD/CYP90A1 [BRENDA reference 765587]; CYP90A1/CPD [Vogler 2014]

References:
[BRENDA reference 765587] BRENDA reference 765587 
[Vogler 2014] Vogler, F.; Schmalzl, C.; Englhart, M.; Bircheneder, M.; Sprunck, S. Brassinosteroids promote Arabidopsis pollen germination and growth (2014), Plant Reprod., 27, 153-167 .